One subsystem of OptFlux repository model iTO977, a genome-scale metabolic model of Saccharomyces cerevisiae S288C: 15 reactions and 14 genes.

reaction | equation | compartment | EC | gene rule | PMID
Probable alpha-glucosidase FSP2 | 6-O-(alpha-D-Galactopyranosyl)-D-glucopyranose_C12H22O11 → alpha-D-glucose_C6H12O6 + D-galactose_C6H12O6 | cytoplasm | 3.2.1.20 | IMA4 [YJL221C] | -
Galactokinase | D-galactose_C6H12O6 + ATP_C10H16N5O13P3 → D-galactose 1-phosphate_C6H13O9P + ADP_C10H15N5O10P2 | cytoplasm | 2.7.1.6 | GAL1 [YBR020W] | -
Galactose-1-phosphate uridylyltransferase | D-galactose 1-phosphate_C6H13O9P + UDP-glucose_C15H24N2O17P2 ⇌ D-glucose 1-phosphate_C6H13O9P + UDP-D-galactose_C15H24N2O17P2 | cytoplasm | 2.7.7.12 | GAL7 [YBR018C] | -
UTP--glucose-1-phosphate uridylyltransferase | UTP_C9H15N2O15P3 + D-glucose 1-phosphate_C6H13O9P ⇌ diphosphate_H4O7P2 + UDP-glucose_C15H24N2O17P2 | cytoplasm | 2.7.7.9 | YHL012W or UGP1 [YKL035W] | -
UDP-glucose 4-epimerase | UDP-D-galactose_C15H24N2O17P2 ⇌ UDP-glucose_C15H24N2O17P2 | cytoplasm | 5.1.3.2 | GAL10 [YBR019C] or YHR210C | -
Galactose-1-phosphate uridylyltransferase | UTP_C9H15N2O15P3 + D-galactose 1-phosphate_C6H13O9P ⇌ diphosphate_H4O7P2 + UDP-D-galactose_C15H24N2O17P2 | cytoplasm | 2.7.7.12 | GAL7 [YBR018C] | -
Alpha-galactosidase | 1-alpha-D-galactosyl-myo-inositol_C12H22O11 ⇌ D-galactose_C6H12O6 + myo-inositol_C6H12O6 | cytoplasm | 3.2.1.22 | YBR184W | -
Alpha-galactosidase | epimelibiose_C12H22O11 ⇌ D-galactose_C6H12O6 + alpha-D-mannose_C6H12O6 | cytoplasm | 3.2.1.22 | YBR184W | -
Alpha-galactosidase | 3-O-beta-D-galactosyl-sn-glycerol_C9H18O8 ⇌ D-galactose_C6H12O6 + glycerol_C3H8O3 | cytoplasm | 3.2.1.22 | YBR184W | -
Alpha-galactosidase | melibiitol_C12H24O11 ⇌ D-sorbitol_C6H14O6 + D-galactose_C6H12O6 | cytoplasm | 3.2.1.22 | YBR184W | -
Probable alpha-glucosidase FSP2 | maltose_C12H22O11 → 2 alpha-D-glucose_C6H12O6 | cytoplasm | 3.2.1.20 | ((((MAL32 [YBR299W] or IMA1 [YGR287C]) or MAL12 [YGR292W]) or IMA3 [YIL172C]) or IMA5 [YJL216C]) or IMA4 [YJL221C] | -
alpha-glucosidase | maltose_C12H22O11 → 2 D-Glucose | cytoplasm | - | IMA2 [YOL157C] | -
Alpha-galactosidase | melibiose_C12H22O11 → alpha-D-glucose_C6H12O6 + D-galactose_C6H12O6 | cytoplasm | 3.2.1.22 | YBR184W | -
Alpha-galactosidase | alpha-D-fucosides_C6H11O5R → alpha-D-glucose_C6H12O6 + D-galactose_C6H12O6 | cytoplasm | 3.2.1.22 | YBR184W | - Closed in the default model.
Alpha-galactosidase | raffinose_C18H32O16 → D-galactose_C6H12O6 + sucrose_C12H22O11 | cytoplasm | 3.2.1.22 | YBR184W | -

Subsystem: Galactose metabolism